Regulog: YdcR - Ralstonia
Species: Ralstonia
Database: RegPrecise 3
Regulator family: GntR/MocR
Regulator type: Transcription factor
Genomes: Cupriavidus taiwanensis (7 genes); Ralstonia eutropha JMP134 (5 genes); Ralstonia eutropha H16 (6 genes)
Most common sites: ATCTGATACGGTGTT-(9)-ATTTGATTCTGTTCC, AACTGATACGTAATT-(9)-ATCTGATGCTGGTAT, ATCTGTCGCGGTAAG-(10)-ATCTGATGCCGGTTA, CTCTGATACGGTCTT-(9)-TTTTGCTTCTGTTCT, ATCTGATATGCAAGA-(9)-ATCTGCTGCTGTCAT, AACTGATACGGTATT-(9)-AGGTGATGCTGTTCG

Regulated gene orthologs, most conserved first:
- PF01654 (Cytochrome d ubiquinol oxidase subunit I (EC 1.10.3.-)): 3 of 3 genomes (RALTA_B1080, Reut_B4284, H16_B1177)
- PF02322 (Cytochrome d ubiquinol oxidase subunit II (EC 1.10.3.-)): 3 of 3 genomes (RALTA_B1079, Reut_B4285, H16_B1176)
- h16_A1590 (putative three-component membrane-bound alcohol deshydrogenase, subunit III (AdhS)): 3 of 3 genomes (RALTA_A1517, Reut_A1452, H16_A1590)
- COG3258 (Putative diheme cytochrome c-553): 3 of 3 genomes (RALTA_A1518, Reut_A1453, H16_A1591)
- h16_A1592 (putative three-component membrane-bound alcohol deshydrogenase): 3 of 3 genomes (RALTA_A1519, Reut_A1454, H16_A1592)
- h16_B1175 (conserved hypothetical protein; Cytochrome bd ubiquinol oxidase associated sequence): 2 of 3 genomes (RALTA_B1078, H16_B1175)
- COG2124 (Cytochrome P450): 1 of 3 genomes (pRALTA_0449)
